# LRRC10
Organism: Homo sapiens
Identifier: Q5BKY1
Protein name: Leucine-rich repeat-containing protein 10

Regulation collected from pathway and interaction resources:
GATA4 (Transcription factor GATA-4) induces transcription of LRRC10 [ExTRI, NTNU.Curated; PMID 21345312, 23751912]

Intercellular roles and location: intracellular